Curated chemical-gene interactions, Comparative Toxicogenomics Database
Organism: organism not stated

Interactions in context:
- the compound binds to and results in increased activity of CASR protein (PMID 15086907)

Compound: NPS R-467 (MeSH C111654)
